1,3,7,8-tetrachlorodibenzo-4-dioxin
Homo sapiens, Comparative Toxicogenomics Database, MeSH C078329

1,3,7,8-tetrachlorodibenzo-4-dioxin binds to protein:
- AHR (PMID 1332906)
